Targeting the Wnt/Beta-Catenin Signaling Pathway as a Potential Therapeutic Strategy in Renal Tubulointerstitial Fibrosis
Targeting the Wnt/β-Catenin Signaling Pathway as a Potential Therapeutic Strategy in Renal Tubulointerstitial Fibrosis. Shan-Shan Li, et al. Front Pharmacol. 2021;12:719880. PMC8415231, F1

Wnt/β-catenin signaling is off or on state. In steady-state, β-catenin is inactivated by a “destruction complex,” and phosphorylation, ubiquitinylated, and degraded of β-catenin is mediated by the protein complex. Wnt on state; Wnt molecules transmit the intracellular signal in the intracellular matrix through interacting with FZD receptors and LRP5/6. After that, the interaction triggers the intracellular signal cascade and promotes the accumulation of non-phosphorylated β-catenin, which translocates into the nucleus, and cooperates with TCF/LEF to trigger the transcription of Wnt target genes. Once Wnt ligands bind to co-receptors on cytomembrane, the combination of FZD and DVL could provide a recruitment platform for the β-catenin destruction. Wnt/β-catenin controls the expression of various downstream mediators implicated in renal fibrosis, such as Snail1, MMP-7, PAI-1, Twist, and FSP1.

Possible Homo sapiens genes, matched automatically to the figure's text: CTNNB1, FZD1, FZD10, FZD2, FZD3, FZD4, FZD5, FZD6, FZD7, FZD8, FZD9, APC, PROC, DVL1, DVL1P1, DVL2, DVL3, PSMA1, PSMA2, PSMA3, PSMA4, PSMA5, PSMA6, PSMA7, PSMA8, PSMB1, PSMB10, PSMB2, PSMB3, PSMB4, PSMB5, PSMB6, PSMB7, PSMB8, PSMB9, PSMC1, PSMC2, PSMC3, PSMC4, PSMC5, PSMC6, PSMD1, PSMD10, PSMD11, PSMD12, PSMD13, PSMD14, PSMD2, PSMD3, PSMD4, PSMD5, PSMD6, PSMD7, PSMD8, PSMD9, PSME1, PSME2, PSME3, PSMF1, SEM1, USP5, HNF4A, WNT1, WNT2, WNT2B, WNT3, WNT3A, WNT4, WNT6, WNT7A, WNT7B, WNT8A, WNT8B, WNT9A, WNT9B, WNT10A, WNT10B, WNT11, WNT16, WNT5A, WNT5B, TWIST1, MMP7, SNAI1, SERPINE1, S100A4, ATL1, AIFM2
